SL biosynthesis: Glucosylceramide transfer by ABCA3/ABCB10 in Golgi membrane (Human)
GO-CAM causal activity model. Organism: Homo sapiens.

Activities:
1. ceramide glucosyltransferase activity, enabled by UGCG [PMID 8643456]
   N-acylsphingosine (located in cytoplasmic side of cis-Golgi network membrane) + UDP-alpha-D-glucose(2-) (located in cytoplasmic side of cis-Golgi network membrane) => beta-D-glucosyl-N-acylsphingosine (located in cytoplasmic side of cis-Golgi network membrane) + UDP(3-) + beta-D-glucosyl-N-acylsphingosine (located in cytoplasmic side of cis-Golgi network membrane) [PMID 34597626, PMID 8643456]
   occurs in: cytoplasmic side of cis-Golgi network membrane [PMID 34597626]
   part of: glucosylceramide biosynthetic process [PMID 34597626]
2. sphingolipid floppase activity, enabled by ABCB10 [PMID 34597626]
   beta-D-glucosyl-N-acylsphingosine (located in cytoplasmic side of cis-Golgi network membrane) => beta-D-glucosylceramide (located in lumenal side of cis-Golgi network membrane) [PMID 34597626]
   occurs in: cis-Golgi network membrane [PMID 34597626]
   part of: glycosphingolipid biosynthetic process [PMID 34597626]
3. sphingolipid floppase activity, enabled by ABCA3 [PMID 34597626]
   beta-D-glucosyl-N-acylsphingosine (located in cytoplasmic side of cis-Golgi network membrane) => beta-D-glucosylceramide (located in lumenal side of cis-Golgi network membrane) [PMID 34597626]
   occurs in: cis-Golgi network membrane [PMID 34597626]
   part of: glycosphingolipid biosynthetic process [PMID 34597626]

Gene products: ABCA3, ABCB10, UGCG